PTPRS (Homo sapiens): relations recorded in Comparative Toxicogenomics Database
This database curates links between chemicals and genes. Its gene-to-gene pairs are inferred by rule, often only because both genes are linked to the same chemical, so the cited papers may not show a direct effect.

PTPRS has its expression controlled by NOG [PMID 27188386].
PTPRS is affected by 17beta-estradiol [PMID 22574217]; 4,4'-sulfonyldiphenol [PMID 31601247]; Aflatoxin B2 alpha [PMID 30157460]; Arsenic [PMID 25304211]; CGP 52608 [PMID 28238834]; FR900359 [PMID 37730182]; Glyphosate [PMID 28711546]; N(alpha)-methyl-L-tryptophan [PMID 31054353]; N-methyl-N'-nitro-N-nitrosoguanidine [PMID 12634122]; aflatoxin B1 [PMID 30157460]; all-trans-retinoic acid [PMID 21934132, 33167477]; benzo[a]pyrene [PMID 27901495, 30157460]; bisphenol A [PMID 31601247]; dicrotophos [PMID 28302478]; dorsomorphin [PMID 27188386]; doxorubicin [PMID 29803840]; fulvestrant [PMID 31601247]; methylarsonous acid [PMID 23487506]; phenylmercury acetate [PMID 26272509, 27188386]; potassium dichromate [PMID 23718831]; propanal [PMID 26079696]; sodium arsenite [PMID 34032870]; trichostatin A [PMID 26272509, 27188386]; valproic acid [PMID 23179753, 26272509, 27188386, 29154799]; vorinostat [PMID 27188386].
PTPRS is in a complex with RORA.